Dinoprostone (part 4 of 4)
Homo sapiens, Comparative Toxicogenomics Database, MeSH D015232

- [Particulate Matter results in increased positive regulation of p38MAPK cascade] which results in increased chemical synthesis of Dinoprostone, in Synovial Membrane, Fibroblasts, Cells, Cultured (PMID 28495310)
- cryptotanshinone inhibits the reaction [Dinoprostone results in increased positive regulation of phosphatidylinositol 3-kinase activity], in Hepatocytes, Cell Line, Tumor (PMID 30208247)
- Dinoprostone results in increased positive regulation of phosphatidylinositol 3-kinase activity, in Hepatocytes, Cell Line, Tumor (PMID 30208247)
- acetovanillone inhibits the reaction [[Particulate Matter results in increased positive regulation of prostaglandin biosynthetic process] which results in increased chemical synthesis of Dinoprostone], in Synovial Membrane, Fibroblasts, Cells, Cultured (PMID 28495310)
- Acetylcysteine inhibits the reaction [[Particulate Matter results in increased positive regulation of prostaglandin biosynthetic process] which results in increased chemical synthesis of Dinoprostone], in Synovial Membrane, Fibroblasts, Cells, Cultured (PMID 28495310)
- [Amino Acids, Peptides, and Proteins metabolite results in increased positive regulation of prostaglandin biosynthetic process] which results in increased abundance of Dinoprostone, in Chondrocytes, Cell Line, Tumor (PMID 32004530)
- [Anti-Inflammatory Agents binds to and results in decreased activity of GPR4 protein] inhibits the reaction [[[Biological Factors binds to Sugars] which results in increased positive regulation of prostaglandin biosynthetic process] which results in increased abundance of Dinoprostone], in Chondrocytes, Cell Line (PMID 32370492)
- [[Biological Factors binds to Sugars] which results in increased positive regulation of prostaglandin biosynthetic process] which results in increased abundance of Dinoprostone, in Chondrocytes, Cell Line (PMID 32370492)
- CBR1 protein modified form inhibits the reaction [[Lipopolysaccharides results in increased positive regulation of prostaglandin biosynthetic process] which results in increased abundance of Dinoprostone], in Macrophages, Cell Line (PMID 25818598)
- Cystathionine inhibits the reaction [[Formaldehyde results in increased positive regulation of prostaglandin biosynthetic process] which results in increased abundance of Dinoprostone], in Foreskin, Keratinocytes, Cells, Cultured (PMID 27664576)
- Cysteine inhibits the reaction [[Formaldehyde results in increased positive regulation of prostaglandin biosynthetic process] which results in increased abundance of Dinoprostone], in Foreskin, Keratinocytes, Cells, Cultured (PMID 27664576)
- Diclofenac inhibits the reaction [[Oligomycins results in increased positive regulation of prostaglandin biosynthetic process] which results in increased abundance of Dinoprostone], in Synovial Membrane, Fibroblasts, Cells, Cultured (PMID 24609059)
- Dinoprostone results in increased positive regulation of prostaglandin biosynthetic process, in Epidermis, Cell Line, Tumor (PMID 12164941)
- [Dinoprostone results in increased positive regulation of prostaglandin biosynthetic process] which results in increased chemical synthesis of Dinoprostone, in Epidermis, Cell Line, Tumor (PMID 12164941)
- dulaglutide inhibits the reaction [[Amino Acids, Peptides, and Proteins metabolite results in increased positive regulation of prostaglandin biosynthetic process] which results in increased abundance of Dinoprostone], in Chondrocytes, Cell Line, Tumor (PMID 32004530)
- [Formaldehyde results in increased positive regulation of prostaglandin biosynthetic process] which results in increased abundance of Dinoprostone, in Foreskin, Keratinocytes, Cells, Cultured (PMID 27664576)
- helenalin inhibits the reaction [[Particulate Matter results in increased positive regulation of prostaglandin biosynthetic process] which results in increased chemical synthesis of Dinoprostone], in Synovial Membrane, Fibroblasts, Cells, Cultured (PMID 28495310)
- JTE 013 inhibits the reaction [[Taurocholic Acid results in increased positive regulation of prostaglandin biosynthetic process] which results in increased chemical synthesis of Dinoprostone], in Bile Ducts, Epithelial Cells, Cell Line, Tumor (PMID 26518876)
- Ketoconazole inhibits the reaction [Dinoprostone results in increased positive regulation of prostaglandin biosynthetic process], in Epidermis, Cell Line, Tumor (PMID 12164941)
- Ketoconazole inhibits the reaction [[Dinoprostone results in increased positive regulation of prostaglandin biosynthetic process] which results in increased chemical synthesis of Dinoprostone], in Epidermis, Cell Line, Tumor (PMID 12164941)
- MAPK1 promotes the reaction [[Particulate Matter results in increased positive regulation of prostaglandin biosynthetic process] which results in increased chemical synthesis of Dinoprostone], in Synovial Membrane, Fibroblasts, Cells, Cultured (PMID 28495310)
- MitoTEMPO inhibits the reaction [[Particulate Matter results in increased positive regulation of prostaglandin biosynthetic process] which results in increased chemical synthesis of Dinoprostone], in Synovial Membrane, Fibroblasts, Cells, Cultured (PMID 28495310)
- NCF1 promotes the reaction [[Particulate Matter results in increased positive regulation of prostaglandin biosynthetic process] which results in increased chemical synthesis of Dinoprostone], in Synovial Membrane, Fibroblasts, Cells, Cultured (PMID 28495310)
- [Oligomycins results in increased positive regulation of prostaglandin biosynthetic process] which results in increased abundance of Dinoprostone, in Synovial Membrane, Fibroblasts, Cells, Cultured (PMID 24609059)
- [Particulate Matter results in increased positive regulation of prostaglandin biosynthetic process] which results in increased chemical synthesis of Dinoprostone, in Synovial Membrane, Fibroblasts, Cells, Cultured (PMID 28495310)
- [Quercetin results in decreased positive regulation of prostaglandin biosynthetic process] which results in decreased abundance of Dinoprostone, in Synovial Membrane, Fibroblasts, Cells, Cultured (PMID 22592909)
- RELA promotes the reaction [[Particulate Matter results in increased positive regulation of prostaglandin biosynthetic process] which results in increased chemical synthesis of Dinoprostone], in Synovial Membrane, Fibroblasts, Cells, Cultured (PMID 28495310)
- Resveratrol inhibits the reaction [[Particulate Matter results in increased positive regulation of prostaglandin biosynthetic process] which results in increased chemical synthesis of Dinoprostone], in Synovial Membrane, Fibroblasts, Cells, Cultured (PMID 28495310)
- [Taurocholic Acid results in increased positive regulation of prostaglandin biosynthetic process] which results in increased chemical synthesis of Dinoprostone, in Bile Ducts (PMID 26518876)
- [Wastewater results in decreased positive regulation of prostaglandin biosynthetic process] which results in decreased abundance of Dinoprostone, in HT29 Cells (PMID 16177193)
- [amorolfine results in increased positive regulation of prostaglandin secretion] which results in increased secretion of Dinoprostone, in Foreskin, Keratinocytes, Cells, Cultured (PMID 23688403, 24471457)
- [butenafine results in increased positive regulation of prostaglandin secretion] which results in increased secretion of Dinoprostone, in Foreskin, Keratinocytes, Cells, Cultured (PMID 23688403, 24471457)
- Celecoxib inhibits the reaction [[Doxorubicin results in increased positive regulation of prostaglandin secretion] which results in increased secretion of Dinoprostone], in HL-60 Cells (PMID 25687049)
- [cobaltous chloride results in increased positive regulation of prostaglandin secretion] which results in increased secretion of Dinoprostone, in Skin, Keratinocytes, Cell Line (PMID 21779360)
- [Doxorubicin results in increased positive regulation of prostaglandin secretion] which results in increased secretion of Dinoprostone, in HL-60 Cells (PMID 25687049)
- [Itraconazole results in increased positive regulation of prostaglandin secretion] which results in increased secretion of Dinoprostone, in Foreskin, Keratinocytes, Cells, Cultured (PMID 23688403, 24471457)
- [Ketoconazole results in increased positive regulation of prostaglandin secretion] which results in increased secretion of Dinoprostone, in Foreskin, Keratinocytes, Cells, Cultured (PMID 23688403, 24471457)
- [luliconazole results in increased positive regulation of prostaglandin secretion] which results in increased secretion of Dinoprostone, in Foreskin, Keratinocytes, Cells, Cultured (PMID 23688403, 24471457)
- [Poly I-C results in increased positive regulation of prostaglandin secretion] which results in increased secretion of Dinoprostone, in Foreskin, Keratinocytes, Cells, Cultured (PMID 23688403)
- Quercetin inhibits the reaction [[Doxorubicin results in increased positive regulation of prostaglandin secretion] which results in increased secretion of Dinoprostone], in HL-60 Cells (PMID 25687049)
- sodium bisulfide inhibits the reaction [[cobaltous chloride results in increased positive regulation of prostaglandin secretion] which results in increased secretion of Dinoprostone], in Skin, Keratinocytes, Cell Line (PMID 21779360)
- [Terbinafine results in increased positive regulation of prostaglandin secretion] which results in increased secretion of Dinoprostone, in Foreskin, Keratinocytes, Cells, Cultured (PMID 23688403, 24471457)
- cryptotanshinone inhibits the reaction [Dinoprostone results in increased positive regulation of protein kinase B signaling], in Hepatocytes, Cell Line, Tumor (PMID 30208247)
- Dinoprostone results in increased positive regulation of protein kinase B signaling, in Hepatocytes, Cell Line, Tumor (PMID 30208247)
- Dinoprostone results in increased positive regulation of urine volume, in Cardiovascular System (PMID 3331474)
- [3-(4-methylphenylsulfonyl)-2-propenenitrile results in decreased prostaglandin biosynthetic process] which results in decreased abundance of Dinoprostone, in Synoviocytes, Cell Line, Transformed (PMID 31004595)
- Acetaminophen inhibits the reaction [[Mustard Gas results in increased prostaglandin biosynthetic process] which results in increased abundance of Dinoprostone], in Epidermis, Keratinocytes, Cell Line (PMID 31048000)
- alloin inhibits the reaction [[Lipopolysaccharides results in increased prostaglandin biosynthetic process] which results in increased abundance of Dinoprostone], in Human Umbilical Vein Endothelial Cells (PMID 30769049)
- [araloside A results in decreased prostaglandin biosynthetic process] which results in decreased abundance of Dinoprostone, in Synoviocytes, Cell Line, Transformed (PMID 31004595)
- Aspirin inhibits the reaction [[Mustard Gas results in increased prostaglandin biosynthetic process] which results in increased abundance of Dinoprostone], in Epidermis, Keratinocytes, Cell Line (PMID 31048000)
- Celecoxib inhibits the reaction [[Mustard Gas results in increased prostaglandin biosynthetic process] which results in increased abundance of Dinoprostone], in Epidermis, Keratinocytes, Cell Line (PMID 31048000)
- Diclofenac inhibits the reaction [[Mustard Gas results in increased prostaglandin biosynthetic process] which results in increased abundance of Dinoprostone], in Epidermis, Keratinocytes, Cell Line (PMID 31048000)
- Ibuprofen inhibits the reaction [[Mustard Gas results in increased prostaglandin biosynthetic process] which results in increased abundance of Dinoprostone], in Epidermis, Keratinocytes, Cell Line (PMID 31048000)
- [IL1B protein results in increased prostaglandin biosynthetic process] which results in increased abundance of Dinoprostone, in Knee, Cartilage, Articular, Chondrocytes, Cells, Cultured (PMID 29356224)
- Indomethacin inhibits the reaction [[Mustard Gas results in increased prostaglandin biosynthetic process] which results in increased abundance of Dinoprostone], in Epidermis, Keratinocytes, Cell Line (PMID 31048000)
- [Lipopolysaccharides results in increased prostaglandin biosynthetic process] which results in increased abundance of Dinoprostone, in Human Umbilical Vein Endothelial Cells (PMID 30769049)
- [Mustard Gas results in increased prostaglandin biosynthetic process] which results in increased abundance of Dinoprostone, in Epidermis, Keratinocytes, Cell Line (PMID 31048000)
- parecoxib inhibits the reaction [[Mustard Gas results in increased prostaglandin biosynthetic process] which results in increased abundance of Dinoprostone], in Epidermis, Keratinocytes, Cell Line (PMID 31048000)
- Piroxicam inhibits the reaction [[Mustard Gas results in increased prostaglandin biosynthetic process] which results in increased abundance of Dinoprostone], in Epidermis, Keratinocytes, Cell Line (PMID 31048000)
- [prolinedithiocarbamate results in decreased prostaglandin biosynthetic process] which results in decreased abundance of Dinoprostone, in Synoviocytes, Cell Line, Transformed (PMID 31004595)
- sauchinone inhibits the reaction [[IL1B protein results in increased prostaglandin biosynthetic process] which results in increased abundance of Dinoprostone], in Knee, Cartilage, Articular, Chondrocytes, Cells, Cultured (PMID 29356224)
- [1-Methyl-4-phenylpyridinium affects prostaglandin metabolic process] which results in increased abundance of Dinoprostone, in Neurons, Cell Line, Tumor (PMID 34481870)
- 2-Methoxyestradiol inhibits the reaction [[cobaltous chloride affects prostaglandin metabolic process] which results in increased abundance of Dinoprostone], in Human Umbilical Vein Endothelial Cells (PMID 28624453)
- 2-methyl-2H-pyrazole-3-carboxylic acid (2-methyl-4-o-tolylazophenyl)amide inhibits the reaction [[Chlorpyrifos affects prostaglandin metabolic process] which results in increased abundance of Dinoprostone], in MCF-7 Cells (PMID 34424684)
- 2-methyl-2H-pyrazole-3-carboxylic acid (2-methyl-4-o-tolylazophenyl)amide inhibits the reaction [[Chlorpyrifos affects prostaglandin metabolic process] which results in increased abundance of Dinoprostone], in Breast, Cell Line, Tumor (PMID 34424684)
- [bifenthrin affects prostaglandin metabolic process] which results in increased abundance of Dinoprostone, in Neurons, Cell Line, Tumor (PMID 32061760)
- Celecoxib inhibits the reaction [[cobaltous chloride affects prostaglandin metabolic process] which results in increased abundance of Dinoprostone], in Human Umbilical Vein Endothelial Cells (PMID 28624453)
- [Chlorpyrifos affects prostaglandin metabolic process] which results in increased abundance of Dinoprostone, in MCF-7 Cells (PMID 34424684)
- [Chlorpyrifos affects prostaglandin metabolic process] which results in increased abundance of Dinoprostone, in Breast, Cell Line, Tumor (PMID 34424684)
- [[cis-9, trans-11-conjugated linoleic acid co-treated with trans-10,cis-12-conjugated linoleic acid] affects prostaglandin metabolic process] which results in decreased abundance of Dinoprostone, in HCT116 Cells (PMID 36875279)
- [[cis-9, trans-11-conjugated linoleic acid co-treated with trans-10,cis-12-conjugated linoleic acid co-treated with bisphenol A diglycidyl ether] affects prostaglandin metabolic process] which affects the abundance of Dinoprostone, in HCT116 Cells (PMID 36875279)
- [cobaltous chloride affects prostaglandin metabolic process] which results in increased abundance of Dinoprostone, in Human Umbilical Vein Endothelial Cells (PMID 28624453)
- [Diclofenac affects prostaglandin metabolic process] which results in decreased abundance of Dinoprostone, in HEK293 Cells (PMID 32220568)
- Folic Acid inhibits the reaction [[cobaltous chloride affects prostaglandin metabolic process] which results in increased abundance of Dinoprostone], in Human Umbilical Vein Endothelial Cells (PMID 28624453)
- genkwanin inhibits the reaction [[1-Methyl-4-phenylpyridinium affects prostaglandin metabolic process] which results in increased abundance of Dinoprostone], in Neurons, Cell Line, Tumor (PMID 34481870)
- [IL1B protein affects prostaglandin metabolic process] which results in increased abundance of Dinoprostone, in Neurons, Cell Line, Tumor (PMID 32061760)
- Indomethacin inhibits the reaction [[lipopolysaccharide, E coli O55-B5 affects prostaglandin metabolic process] which results in increased abundance of Dinoprostone], in Blood (PMID 10027849)
- [lewisite affects prostaglandin metabolic process] which results in increased abundance of Dinoprostone, in Epidermis, Tissues, Cells, Cultured, Keratinocytes (PMID 39486569)
- [lipopolysaccharide, E coli O55-B5 affects prostaglandin metabolic process] which results in increased abundance of Dinoprostone, in Blood (PMID 10027849)
- [Lipopolysaccharides affects prostaglandin metabolic process] which results in increased abundance of Dinoprostone, in Dental Pulp, Cells, Cultured (PMID 35608548)
- N-(2-cyclohexyloxy-4-nitrophenyl)methanesulfonamide inhibits the reaction [[lipopolysaccharide, E coli O55-B5 affects prostaglandin metabolic process] which results in increased abundance of Dinoprostone], in Blood (PMID 10027849)
- NG-Nitroarginine Methyl Ester inhibits the reaction [Folic Acid inhibits the reaction [[cobaltous chloride affects prostaglandin metabolic process] which results in increased abundance of Dinoprostone]], in Human Umbilical Vein Endothelial Cells (PMID 28624453)
- Nitroprusside inhibits the reaction [[cobaltous chloride affects prostaglandin metabolic process] which results in increased abundance of Dinoprostone], in Human Umbilical Vein Endothelial Cells (PMID 28624453)
- [Particulate Matter affects prostaglandin metabolic process] which results in increased abundance of Dinoprostone, in HaCaT Cells (PMID 39547318)
- [Ribavirin affects prostaglandin metabolic process] which results in increased abundance of Dinoprostone, in Lung, Cell Line, Tumor (PMID 36529159)
- [[thymoquinone co-treated with Diclofenac] affects prostaglandin metabolic process] which results in decreased abundance of Dinoprostone, in HEK293 Cells (PMID 32220568)
- TLR4 protein inhibits the reaction [genkwanin inhibits the reaction [[1-Methyl-4-phenylpyridinium affects prostaglandin metabolic process] which results in increased abundance of Dinoprostone]], in Neurons, Cell Line, Tumor (PMID 34481870)
- [Tunicamycin affects prostaglandin metabolic process] which results in increased abundance of Dinoprostone, in Hepatocytes, Cell Line (PMID 29027487)
- 4-trifluoromethylsalicylic acid inhibits the reaction [[lipopolysaccharide, E. coli O26-B6 results in increased prostaglandin production involved in inflammatory response] which results in increased secretion of Dinoprostone], in Blood, Leukocytes, Mononuclear (PMID 10101034)
- Aspirin inhibits the reaction [[lipopolysaccharide, E. coli O26-B6 results in increased prostaglandin production involved in inflammatory response] which results in increased secretion of Dinoprostone], in Blood, Leukocytes, Mononuclear (PMID 10101034)
- [Dexamethasone results in decreased prostaglandin production involved in inflammatory response] which results in decreased abundance of Dinoprostone, in Cartilage, Articular, Chondrocytes, Cells, Cultured (PMID 25314295)
- [Gold Sodium Thiomalate results in decreased prostaglandin production involved in inflammatory response] which results in decreased abundance of Dinoprostone, in Cartilage, Articular, Chondrocytes, Cells, Cultured (PMID 25314295)
- [lipopolysaccharide, E. coli O26-B6 results in increased prostaglandin production involved in inflammatory response] which results in increased secretion of Dinoprostone, in Blood, Leukocytes, Mononuclear (PMID 10101034)
- N-(2-cyclohexyloxy-4-nitrophenyl)methanesulfonamide inhibits the reaction [[lipopolysaccharide, E. coli O26-B6 results in increased prostaglandin production involved in inflammatory response] which results in increased secretion of Dinoprostone], in Blood, Leukocytes, Mononuclear (PMID 10101034)
- platycodin D inhibits the reaction [[IL1B protein results in increased prostaglandin production involved in inflammatory response] which results in increased abundance of Dinoprostone], in Chondrocytes, Cells, Cultured (PMID 27743553)
- triflusal inhibits the reaction [[lipopolysaccharide, E. coli O26-B6 results in increased prostaglandin production involved in inflammatory response] which results in increased secretion of Dinoprostone], in Blood, Leukocytes, Mononuclear (PMID 10101034)
- 4-(5-(4-chlorophenyl)-3-(trifluoromethyl)-1H-pyrazol-1-yl)benzenesulfonamide inhibits the reaction [[[Water Pollutants results in increased abundance of naphthenic acid] which results in increased prostaglandin secretion] which results in increased secretion of Dinoprostone], in Trophoblasts, Cell Line, Transformed (PMID 35259347)
- AM 251 inhibits the reaction [anandamide inhibits the reaction [[[Medroxyprogesterone Acetate co-treated with Estradiol co-treated with 8-Bromo Cyclic Adenosine Monophosphate] results in increased prostaglandin secretion] which results in increased secretion of Dinoprostone]], in Endometrium, Stromal Cells, Cell Line, Transformed (PMID 26945481)
- AM 251 inhibits the reaction [anandamide inhibits the reaction [[[Medroxyprogesterone Acetate co-treated with Estradiol co-treated with Cyclic AMP] results in increased prostaglandin secretion] which results in increased secretion of Dinoprostone]], in Decidua, Fibroblasts, Cells, Cultured (PMID 26945481)
- AM 281 inhibits the reaction [anandamide inhibits the reaction [[[Medroxyprogesterone Acetate co-treated with Estradiol co-treated with 8-Bromo Cyclic Adenosine Monophosphate] results in increased prostaglandin secretion] which results in increased secretion of Dinoprostone]], in Endometrium, Stromal Cells, Cell Line, Transformed (PMID 26945481)
- AM 281 inhibits the reaction [anandamide inhibits the reaction [[[Medroxyprogesterone Acetate co-treated with Estradiol co-treated with Cyclic AMP] results in increased prostaglandin secretion] which results in increased secretion of Dinoprostone]], in Decidua, Fibroblasts, Cells, Cultured (PMID 26945481)
- anandamide inhibits the reaction [[[Medroxyprogesterone Acetate co-treated with Estradiol co-treated with 8-Bromo Cyclic Adenosine Monophosphate] results in increased prostaglandin secretion] which results in increased secretion of Dinoprostone], in Endometrium, Stromal Cells, Cell Line, Transformed (PMID 26945481)
- anandamide inhibits the reaction [[[Medroxyprogesterone Acetate co-treated with Estradiol co-treated with Cyclic AMP] results in increased prostaglandin secretion] which results in increased secretion of Dinoprostone], in Decidua, Fibroblasts, Cells, Cultured (PMID 26945481)
- beta-ionone inhibits the reaction [[Tetradecanoylphorbol Acetate results in increased prostaglandin secretion] which results in increased secretion of Dinoprostone], in Cell Line, Tumor (PMID 31506784)
- [[evodiamine co-treated with tetramethylpyrazine] affects prostaglandin secretion] which results in decreased secretion of Dinoprostone, in Endometrium, Stromal Cells, Extracellular Fluid (PMID 39486648)
- [HMGB1 protein affects prostaglandin secretion] which results in increased secretion of Dinoprostone, in THP-1 Cells (PMID 34755645)
- [IL1B protein affects prostaglandin secretion] which results in increased secretion of Dinoprostone, in Knee, Cartilage, Chondrocytes, Cells, Cultured (PMID 32417162)
- [IL1B protein results in increased prostaglandin secretion] which results in increased secretion of Dinoprostone, in Nucleus Pulposus, Cells, Cultured (PMID 39322069)
- [IL33 protein results in increased prostaglandin secretion] which results in increased secretion of Dinoprostone, in Mast Cells, Cell Line, Tumor (PMID 35670019)
- Indoprofen inhibits the reaction [[HMGB1 protein affects prostaglandin secretion] which results in increased secretion of Dinoprostone], in THP-1 Cells (PMID 34755645)
- [Lactic Acid results in increased prostaglandin secretion] which results in increased secretion of Dinoprostone, in Keratinocytes, Extracellular Space (PMID 30851411)
- [[Medroxyprogesterone Acetate co-treated with Estradiol co-treated with 8-Bromo Cyclic Adenosine Monophosphate] results in increased prostaglandin secretion] which results in increased secretion of Dinoprostone, in Endometrium, Stromal Cells, Cell Line, Transformed (PMID 26945481)
- [[Medroxyprogesterone Acetate co-treated with Estradiol co-treated with Cyclic AMP] results in increased prostaglandin secretion] which results in increased secretion of Dinoprostone, in Decidua, Fibroblasts, Cells, Cultured (PMID 26945481)
- N-(2-cyclohexyloxy-4-nitrophenyl)methanesulfonamide inhibits the reaction [[[Vanadates results in increased abundance of Vanadium] which results in increased prostaglandin secretion] which results in increased secretion of Dinoprostone], in THP-1 Cells (PMID 25398544)
- NE-52-qq57 inhibits the reaction [[IL33 protein affects prostaglandin secretion] which results in increased secretion of Dinoprostone], in Mast Cells, Cell Line, Tumor (PMID 35670019)
- [Particulate Matter affects prostaglandin secretion] which results in increased secretion of Dinoprostone, in Bronchi, Epithelial Cells, Cell Line, Transformed (PMID 31884678)
- [[Platelet Activating Factor co-treated with MIR149 mRNA] affects prostaglandin secretion] which affects the secretion of Dinoprostone, in Lung, Epithelial Cells (PMID 32830409)
- [Platelet Activating Factor results in decreased prostaglandin secretion] which results in decreased secretion of Dinoprostone, in Lung, Epithelial Cells (PMID 32830409)
- PVT1 mRNA affects the reaction [[Platelet Activating Factor results in decreased prostaglandin secretion] which results in decreased secretion of Dinoprostone], in Lung, Epithelial Cells (PMID 32830409)
- stachydrine inhibits the reaction [[IL1B protein affects prostaglandin secretion] which results in increased secretion of Dinoprostone], in Knee, Cartilage, Chondrocytes, Cells, Cultured (PMID 32417162)
- [Tetradecanoylphorbol Acetate results in increased prostaglandin secretion] which results in increased secretion of Dinoprostone, in Cell Line, Tumor (PMID 31506784)
- TLR4 protein inhibits the reaction [[IL1B protein results in increased prostaglandin secretion] which results in increased secretion of Dinoprostone], in Nucleus Pulposus, Cells, Cultured (PMID 39322069)
- [[Vanadates results in increased abundance of Vanadium] which results in increased prostaglandin secretion] which results in increased secretion of Dinoprostone, in THP-1 Cells (PMID 25398544)
- [[Water Pollutants results in increased abundance of naphthenic acid] which results in increased prostaglandin secretion] which results in increased secretion of Dinoprostone, in Trophoblasts, Cell Line, Transformed (PMID 35259347)
- catechol inhibits the reaction [[lipopolysaccharide, Escherichia coli O111 B4 results in increased prostaglandin transport] which results in increased export of Dinoprostone], in Leukocytes, Mononuclear (PMID 34681798)
- [lipopolysaccharide, Escherichia coli O111 B4 results in increased prostaglandin transport] which results in increased export of Dinoprostone, in Leukocytes, Mononuclear (PMID 34681798)
- [octanoic acid results in increased prostaglandin transport] which results in increased uptake of Dinoprostone, in HEK293 Cells (PMID 32828905)
- salicortin inhibits the reaction [[lipopolysaccharide, Escherichia coli O111 B4 results in increased prostaglandin transport] which results in increased export of Dinoprostone], in Leukocytes, Mononuclear (PMID 34681798)
- [Tobacco Smoke Pollution results in decreased prostaglandin transport] which results in decreased uptake of Dinoprostone, in HEK293 Cells (PMID 32828905)
- tremulacin inhibits the reaction [[lipopolysaccharide, Escherichia coli O111 B4 results in increased prostaglandin transport] which results in increased export of Dinoprostone], in Leukocytes, Mononuclear (PMID 34681798)
- Dinoprostone results in decreased P-type sodium:potassium-exchanging transporter activity, in Caco-2 Cells (PMID 35946054)
- Dinoprostone affects regulation of blood pressure, in Cardiovascular System (PMID 3881881)
- [Dinoprostone co-treated with Angiotensin-Converting Enzyme Inhibitors] results in decreased regulation of blood pressure, in Cardiovascular System (PMID 3331474)
- Sodium Chloride, Dietary affects the reaction [Dinoprostone affects regulation of blood pressure], in Cardiovascular System (PMID 3881881)
- Dinoprostone results in decreased regulation of cell size, in K562 Cells (PMID 16790996)
- Dinoprostone affects regulation of mitochondrial membrane potential, in K562 Cells (PMID 16790996)
- Dinoprostone promotes the reaction [Angiotensin-Converting Enzyme Inhibitors results in increased renal sodium excretion], in Cardiovascular System (PMID 3331474)
- Dinoprostone results in increased renal sodium excretion, in Cardiovascular System (PMID 3331474)
- Dinoprostone results in increased vasodilation, in Cardiovascular System (PMID 7413995)
- Dinoprostone results in increased vasodilation, in Skin (PMID 12077577)
